Target: RXRA
Organism: Homo sapiens
Identifier: P19793
Protein name: Retinoic acid receptor RXR-alpha

Regulation collected from pathway and interaction resources:
- NCOA2 (Nuclear receptor coactivator 2) activates RXRA [DIP, HINT, HPRD, IntAct, Lit-BM-17, SIGNOR, SignaLink3; PMID 17947383, 11514567, 11851396, 11981034, 15657427, 19043829, 19270714, 19408900, 19496083, 20063036, 21049972, 21262235, 21478865, 22140563, 22384078, 24187139, 24359708, 24561505, 24801499, 24821627, 26030625, 26331194, 26820900, 28407400, 28691794, 29021580, 29934308, 31531208, 31694317, 33187070, 33647291, 33793232, 36318154, 36750942, 38237049, 9430642, 10748178, 12612084, 18988627, 21071413, 23331499]
- PPARG (Peroxisome proliferator-activated receptor gamma) activates RXRA [BioGRID, Cui2007, DIP, HINT, HPRD, IntAct, KEGG, Lit-BM-17, SPIKE, SignaLink3, Wang; PMID 10854698, 10882139, 12591919, 12763030, 17579352, 17980149, 19043829, 21833030, 23275339, 26260846, 31547433, 7838715, 9065481, 9568716, 19047629, 21478865, 11698662, 11877444, 14587029, 15056000, 15888456, 17312272, 19147680, 19464171, 22363753, 23711995, 30595551, 30651555, 34081964, 9121466, 12966085, 16504037, 20211142, 18217139, 22205725, 25609649, 16713569, 10860864, 23331499]
- RARA (Retinoic acid receptor alpha) activates RXRA [BioGRID, Cui2007, DIP, HINT, HPRD, IntAct, Lit-BM-17, NetPath, SIGNOR, SPIKE, SignaLink3, Wang; PMID 12052862, 15171703, 31700049, 16769902, 21478865, 7760852, 10698945, 14521715, 15528208, 19345331, 25303530, 32974652, 7705655, 9121466, 9415406, 9582446, 10882070, 1310351, 15604093, 17641689, 21988832, 25241761, 1314167, 16224062, 12393611, 16713569, 10828175, 18988627, 21071413, 23331499]
- VDR (Vitamin D3 receptor) activates RXRA [BioGRID, DIP, HINT, HPRD, IntAct, Lit-BM-17, SignaLink3; PMID 14726489, 15829977, 16357103, 16750418, 20153625, 20564192, 21478865, 10037600, 10224118, 10733574, 11075811, 11124027, 11149488, 11514567, 12847098, 15805579, 15888456, 17500032, 17786964, 22179700, 27728806, 9632709, 12796488, 15604093, 21988832, 11094341, 15647825, 23331499]
- MAPK3 (Mitogen-activated protein kinase 3) inhibits (majority of sources) or activates RXRA [BEL-Large-Corpus, HPRD, InnateDB, NCI-PID, PhosphoSite, SIGNOR, Wang, iPTMnet, phosphoELM; PMID 10383391, 10377179, 12048211, 16551633, 17900311, 18003614, 20432439, 27852823, 11606411, 12824162, 15212693, 15688020, 17604322]
- THRB (Thyroid hormone receptor beta) activates RXRA [HINT, HPRD, Lit-BM-17, SignaLink3; PMID 19211732, 19422879, 26289479, 7746322, 9162076, 9171239, 9368056, 9415406, 9582446, 15604093, 10677278, 23331499]
- NR1I2 (Nuclear receptor subfamily 1 group I member 2) activates RXRA [BioGRID, HINT, HPRD, Lit-BM-17, SIGNOR, SPIKE, SignaLink3; PMID 22976785, 26855179, 23160820, 23602807, 15604093, 9489701, 9727070, 11706036, 16189514, 23331499]
- NR1H2 (Oxysterols receptor LXR-beta) activates RXRA [Cui2007, DIP, HINT, HPRD, Lit-BM-17, SPIKE, SignaLink3, Wang; PMID 24561505, 15722453, 7760852, 15604093, 16189514, 18988627, 21071413, 23331499, 9199332]
- NR1H3 (Oxysterols receptor LXR-alpha) activates RXRA [HINT, HPRD, IntAct, KEGG, Lit-BM-17, SignaLink3, Wang; PMID 15722453, 20682316, 8621574, 12117567, 15604093, 9013544, 10890879, 21071413, 23331499]
- PPARA (Peroxisome proliferator-activated receptor alpha) activates RXRA [BioGRID, HINT, HPRD, KEGG, SPIKE, SignaLink3, Wang; PMID 10195690, 12562861, 15888456, 23711995, 34081964, 16189514, 10660604, 23331499]
- RARB (Retinoic acid receptor beta) activates RXRA [HINT, HPRD, InnateDB, SIGNOR, SPIKE, Wang; PMID 15528208, 29021580, 7565739, 1310351, 12576329, 20102612, 23180781, 23331499]
- THRA (Thyroid hormone receptor alpha) activates RXRA [HINT, HPRD, Lit-BM-17, SPIKE, SignaLink3; PMID 19422879, 1331778, 15604093, 11117530, 1314167, 16189514, 11018031, 23331499]
- NR1H4 (Bile acid receptor) activates RXRA [Cui2007, HINT, HPRD, KEGG, Lit-BM-17, SignaLink3, Wang; PMID 19883617, 29934308, 30275017, 37287811, 7760852, 10744760, 23331499]
- NR1I3 (Nuclear receptor subfamily 1 group I member 3) activates RXRA [BioGRID, HINT, HPRD, SIGNOR, SignaLink3; PMID 12130689, 8114692, 15610735, 15888456, 19682433, 12896978, 23331499]
- PPARD (Peroxisome proliferator-activated receptor delta) activates RXRA [BioGRID, HINT, HPRD, Lit-BM-17, SignaLink3, Wang; PMID 19756148, 15888456, 34081964, 15604093, 22205725, 12576510, 23331499]
- NR4A2 (Nuclear receptor subfamily 4 group A member 2) activates RXRA [HINT, HPRD, Lit-BM-17, SPIKE, SignaLink3; PMID 7705655, 15604093, 7758108, 16189514, 12122012, 23331499]
- NR0B2 (Nuclear receptor subfamily 0 group B member 2) activates RXRA [HINT, HPRD, Lit-BM-17, SPIKE, SignaLink3; PMID 10594021, 12198243, 21988832, 16189514, 23331499]
- RARG (Retinoic acid receptor gamma) activates RXRA [HPRD, SIGNOR, SPIKE, SignaLink3, Wang; PMID 15604093, 9083083, 1310351, 10721822, 23331499]
- MAPK8 (Mitogen-activated protein kinase 8) inhibits (majority of sources) or activates RXRA [HPRD, NCI-PID, PhosphoSite, SIGNOR, Wang, iPTMnet, phosphoELM; PMID 10383391, 10938283, 16038797, 16551633]
- NR2F2 (COUP transcription factor 2) activates RXRA [SIGNOR, SPIKE, SignaLink3; PMID 10900149, 7479078, 23331499, 8119938]
- TRIM24 (Transcription intermediary factor 1-alpha) acts on RXRA [HINT, HPRD, PhosphoPoint; PMID 11851396, 8598193, 9115274, 9632676]
- CDK1 (Cyclin-dependent kinase 1) activates RXRA [InnateDB, NCI-PID, NetworKIN, Wang; PMID 10383391, 17570479, 12032153]
- ESR1 (Estrogen receptor) activates RXRA [HPRD, SignaLink3; PMID 9717844, 23331499, 9841885]
- GSK3B (Glycogen synthase kinase-3 beta) activates RXRA [NetworKIN, PhosphoSite, SIGNOR, Sparser; PMID 17570479, 30518934, 29137318]
- MAPK1 (Mitogen-activated protein kinase 1) inhibits (majority of sources) or activates RXRA [HPRD, HPRD-phos, PhosphoPoint, PhosphoSite, SIGNOR, Wang, iPTMnet, phosphoELM; PMID 12048211, 10377179, 17604322]
- NR2F1 (COUP transcription factor 1) activates RXRA [HPRD, SIGNOR, SignaLink3; PMID 1311101, 10900149, 23331499]
- NR2F6 (Nuclear receptor subfamily 2 group F member 6) activates RXRA [SignaLink3; PMID 10318855, 23331499, 8119938]
- NR4A1 (Nuclear receptor subfamily 4immunitygroup A member 1) inhibits RXRA [HINT, KEGG, Lit-BM-17, Wang; PMID 14980220, 7705655, 17761950]
- SRC (Proto-oncogene tyrosine-protein kinase Src) activates RXRA [HPRD, SignaLink3; PMID 15140878, 10322133, 23331499]
- AR (Androgen receptor) activates RXRA [SignaLink3; PMID 15650026, 23331499]
- MAPK12 (Mitogen-activated protein kinase 12) acts on RXRA [PhosphoSite; PMID 10377179, 12048211]
- NR3C1 (Glucocorticoid receptor) activates RXRA [SignaLink3; PMID 12573484, 23331499]
- RNF8 (E3 ubiquitin-protein ligase RNF8) activates RXRA [HPRD, Lit-BM-17, SPIKE; PMID 14981089, 16189514]
- ACVR1 (Activin receptor type-1) acts on RXRA [HPRD, PhosphoPoint; PMID 9267036]
- ASXL1 (Polycomb group protein ASXL1) activates RXRA [SIGNOR; PMID 16606617]
- FABP5 (Fatty acid-binding protein 5) acts on RXRA [CellTalkDB, Reactome; PMID 32196115]
- MAP2K4 (Dual specificity mitogen-activated protein kinase kinase 4) inhibits RXRA [PhosphoSite, SIGNOR, iPTMnet, phosphoELM; PMID 10938283]
- MAPK10 (Mitogen-activated protein kinase 10) acts on RXRA [HPRD, NetworKIN, PhosphoSite, phosphoELM; PMID 17570479]
- MAPK7 (Mitogen-activated protein kinase 7) acts on RXRA [HPRD, HPRD-phos, PhosphoPoint, PhosphoSite, iPTMnet, phosphoELM; PMID 12048211]
- MAPK9 (Mitogen-activated protein kinase 9) inhibits RXRA [HPRD, PhosphoSite, SIGNOR, iPTMnet, phosphoELM; PMID 16551633]
- PRKACA (cAMP-dependent protein kinase catalytic subunit alpha) inhibits (majority of sources) or activates RXRA [PhosphoSite, SIGNOR, Wang, iPTMnet; PMID 11162439]
- PRKD2 (Serine/threonine-protein kinase D2) acts on RXRA [PhosphoPoint, SPIKE; PMID 15231748]
- TGS1 (Trimethylguanosine synthase) acts on RXRA [CellTalkDB, Reactome; PMID 32196115]
- Signalling regulators without a cited paper, each activates RXRA: AKT1, FGR, GSK3A, MAP3K7, PAK6, PRKCA, PRKCG, SYK [Wang]
- Signalling regulators without a cited paper, each acts on RXRA: MAPK15, MAPK4, MAPK6, NLK [HPRD, PhosphoSite, phosphoELM]
- Signalling regulators without a cited paper, each inhibits RXRA: TAS1R3 [KEGG]
- NR3C1 (Glucocorticoid receptor) induces transcription of RXRA [GEREDB, SIGNOR; PMID 10860926, 12573484]
- NR1I2 (Nuclear receptor subfamily 1 group I member 2) induces transcription of RXRA [TRRUST, DoRothEA confidence D; PMID 21295138]
- RXRA (Retinoic acid receptor RXR-alpha) induces transcription of RXRA [HTRI, HTRIdb, DoRothEA confidence D; PMID 11036068]
- hsa-miR-128a targets the mRNA of RXRA [miRTarBase; PMID 23990020]
- hsa-miR-574-3p targets the mRNA of RXRA [miRTarBase; PMID 23626837]
- Small molecules without a cited paper, each acts on RXRA: 148124, 31703, 444795, 449171, 457193, 82146 [CancerDrugsDB]
- Phosphorylation at Ser27 by PRKACA [PhosphoSite, SIGNOR; PMID 11162439]
- Phosphorylation at Ser49 by GSK3B [PhosphoSite, SIGNOR, Sparser; PMID 29137318]
- Phosphorylation at Ser66 by GSK3B [PhosphoSite, SIGNOR, Sparser; PMID 29137318]
- Phosphorylation at Ser78 by GSK3B [PhosphoSite, SIGNOR, Sparser; PMID 29137318]
- Phosphorylation at Thr82 by MAPK3 [HPRD, NCI-PID, PhosphoSite, SIGNOR, phosphoELM; PMID 10383391, 11606411, 12824162, 15688020, 17604322]; MAPK8 [HPRD, NCI-PID, PhosphoSite, phosphoELM; PMID 10383391, 10938283, 16038797]; MAPK1 [HPRD, PhosphoSite, SIGNOR, phosphoELM; PMID 17604322]; MAPK7 [HPRD, KEA, PhosphoSite, phosphoELM; PMID 12048211]; MAPK10 [HPRD, KEA, PhosphoSite, phosphoELM; PMID 17570479]; MAPK12 [KEA; PMID 12048211]; MAPK9 [HPRD, PhosphoSite, phosphoELM]; MAPK6 [HPRD, PhosphoSite, phosphoELM]; MAPK4 [HPRD, PhosphoSite, phosphoELM]; MAPK15 [HPRD, PhosphoSite, phosphoELM]; NLK [HPRD, PhosphoSite, phosphoELM]
- Phosphorylation at Tyr249 by MAP2K4 [KEA, PhosphoSite, SIGNOR, phosphoELM; PMID 10938283]
- Phosphorylation at Ser260 by MAPK3 [BEL-Large-Corpus, HPRD, KEA, NCI-PID, PhosphoSite, SIGNOR, phosphoELM; PMID 10377179, 12048211, 10383391, 11606411, 12824162, 15212693, 15688020, 17604322]; MAPK8 [HPRD, NCI-PID, PhosphoSite, SIGNOR, phosphoELM; PMID 10383391, 10938283, 16038797, 16551633]; MAPK1 [HPRD, KEA, PhosphoSite, SIGNOR, phosphoELM; PMID 12048211, 10377179, 17604322]; MAPK12 [KEA; PMID 10377179, 12048211]; MAPK9 [HPRD, PhosphoSite, SIGNOR, phosphoELM; PMID 16551633]; MAPK7 [HPRD, KEA, PhosphoSite, phosphoELM; PMID 12048211]; MAPK6 [HPRD, PhosphoSite, phosphoELM]; MAPK4 [HPRD, PhosphoSite, phosphoELM]; MAPK15 [HPRD, PhosphoSite, phosphoELM]; MAPK10 [HPRD, PhosphoSite, phosphoELM]; NLK [HPRD, PhosphoSite, phosphoELM]
- Binding partners, no direction known: BCL3 [HPRD, Lit-BM-17, SPIKE; PMID 9812988, 16713569]; BRD8 [HPRD, Lit-BM-17, SPIKE; PMID 10517671, 16189514]; CARM1 [Cui2007, Wang]; CNOT1 [HPRD, SPIKE; PMID 16778766]; COPS2 [HPRD, SPIKE; PMID 7776974, 16189514]; CTSL [HPRD, SPIKE; PMID 9837884, 9918848, 16189514]; EDF1 [HPRD, SPIKE; PMID 12040021, 16189514]; FUS [HINT, HPRD, SPIKE; PMID 9440806, 16713569]; GADD45A [BioGRID, HPRD, Lit-BM-17, SPIKE; PMID 10872826, 21900206, 16189514]; GADD45G [HPRD, SPIKE; PMID 10872826, 16713569]; ITGB3BP [HPRD, Lit-BM-17, SPIKE; PMID 10490654, 16189514]; MED1 [HINT, HPRD, InnateDB, IntAct, Lit-BM-17, Wang; PMID 10935544, 11027271, 11438648, 21478865, 9653119, 10891484]; MED24 [HPRD, SPIKE; PMID 9653119, 16189514]; MED25 [HPRD, IntAct, Lit-BM-17, SPIKE; PMID 17641689]; MYOD1 [HPRD, SPIKE; PMID 9692544, 16713569]; NCOA1 [HINT, HPRD, IntAct, LMPID, Lit-BM-17, SPIKE; PMID 10082574, 10454579, 10517671, 10882139, 10935544, 11027271, 11124027, 11438648, 11698662, 15056000, 15140878, 15610735, 17363140, 17673910, 19464171, 20682316, 21478865, 23602807, 23975195, 30275017, 9121466, 9171239, 12612084, 7481822, 11078741, 9192902, 9482670]; NCOA3 [BioGRID, Cui2007, HINT, HPRD, SPIKE, Wang; PMID 9267036, 11027271, 11851396, 9346901, 16713569]; NCOA4 [HPRD, Lit-BM-17, MPPI, SPIKE; PMID 10347167, 16713569]; NCOA6 [HINT, HPRD, Lit-BM-17, SPIKE; PMID 10567404, 10681503, 10866662, 11158331, 11773444, 14578865, 17145710]; NCOR1 [BioGRID, HINT; PMID 15116119, 11124027, 11903058]; NCOR2 [Cui2007, HINT, HPRD, Lit-BM-17, Wang; PMID 10082574, 21613212, 9415406, 9878542, 12665583, 15604093]; NFKBIB [HPRD, Lit-BM-17, SPIKE; PMID 7776974, 9452433, 16189514]; NPAS2 [HPRD, Lit-BM-17, SPIKE; PMID 11439184]; NRBF2 [HPRD, SPIKE; PMID 10786636, 16189514]; NRIP1 [HINT, HPRD, LMPID, SPIKE, Wang; PMID 12549917, 8887632, 11078741, 9192902, 16189514]; POU2F1 [BioGRID, HINT, HPRD, SPIKE; PMID 10383413, 10480874, 16189514]; PPARGC1A [HINT, HPRD, Lit-BM-17; PMID 11714715, 12522104]; PRMT2 [HPRD, SPIKE; PMID 12039952, 17145710]; PSMC5 [HINT, HPRD; PMID 8598193, 8603043, 7870181]; RELA [BioGRID, HINT, HPRD, Lit-BM-17; PMID 10075655, 16608838, 25241761]
- Binding partners, no direction known: RXRA [BioGRID, DIP, HINT, Lit-BM-17; PMID 25795708, 10669605, 10835357, 10882139, 10970886, 11915042, 11981034, 15610733, 15610735, 16107141, 19167885, 19496083, 21084305, 21262235, 21613212, 22140563, 24704507, 25645674, 28691794, 28714476, 30275017, 30476562, 30565665, 31483660, 33356247, 33647291, 36750942, 9121466]; SMAD2 [HPRD, SPIKE; PMID 15231748]; SP1 [HPRD, SPIKE; PMID 10361124, 10393239, 16713569]; STAT1 [InnateDB, Lit-BM-17; PMID 21988832]; TADA3 [HPRD, SPIKE; PMID 12235159, 16189514]; TBP [HPRD, Lit-BM-17, SPIKE; PMID 7667283, 16713569]; TMPRSS3 [HPRD, SPIKE; PMID 16169070]; TRIP10 [HPRD, SPIKE; PMID 7776974, 16713569]; TRIP4 [HPRD, Lit-BM-17, SPIKE; PMID 7776974, 10454579, 16189514]; UBQLN4 [HPRD, SPIKE; PMID 16169070, 16713569]; ZBTB16 [HPRD, SPIKE; PMID 8622986, 16189514]

Intercellular roles and location: intracellular, receptor
SIGNOR pathways: Acute Myeloid Leukemia; Retinoic acid Signaling
NetPath pathways: Interleukin-3 (IL-3); Tumor necrosis factor (TNF) alpha
SignaLink pathways: Nuclear hormone receptor